Organism: Pseudomonas fluorescens (strain Pf0-1)

Sub-pathway: L-glutamate 5-semialdehyde from L-glutamate
Step 1 of 2: Glutamate 5-kinase, gene proB (Pfl01_4857), UniProt Q3K6L0, EC 2.7.2.11
  L-glutamate + ATP = L-glutamyl 5-phosphate + ADP [RHEA:14877]
  Location: Cytoplasm
  Function: Catalyzes the transfer of a phosphate group to glutamate to form L-glutamate 5-phosphate.
  Evidence for the pathway: by sequence model
Step 2 of 2: Gamma-glutamyl phosphate reductase, gene proA (Pfl01_4974), UniProt Q3K693, EC 1.2.1.41
  L-glutamate 5-semialdehyde + phosphate + NADP(+) = L-glutamyl 5-phosphate + NADPH + H(+) [RHEA:19541]
  Location: Cytoplasm
  Evidence for the pathway: by sequence model

Pathway: L-proline biosynthesis (amino-acid biosynthesis) in Pseudomonas fluorescens (strain Pf0-1).
